Automatic matches of the figure's words to Homo sapiens gene names (unchecked): PURA, IL13, IL4, IL10, TGFA, NELFCD, IFNA1

Caption: The effect of PUFAs on food allergy. The color of the arrows and text indicate if the evidence is obtained from clinical, in vivo or in vitro data. The + or—indicates if the observed effect is an inhibitory or stimulatory response of a certain cell type. Note that clinical and in vivo arrows indicate the observed end stage effects only, this may not be a reflection of the direct effect of PUFAs on the target cells. Therefore, the components could actually target a cell group earlier in the pathway.
Paper: Long Chain Polyunsaturated Fatty Acids (LCPUFAs) in the Prevention of Food Allergy. Tamara Hoppenbrouwers, et al. Front Immunol. 2019;10:1118. PMC6538765, Figure 2
Pathway figure: The effect of PUFAs on food allergy
